Reaction catalysed:
- (R)-6-hydroxynicotine + O2 + H2O = 6-hydroxypseudooxynicotine + H2O2
Rhea reactions: (R)-6-hydroxynicotine + O2 + H2O = 6-hydroxypseudooxynicotine + H2O2 (RHEA:10012)
Cofactors recorded on its proteins: FAD (1)
Pathways recorded on its proteins:
- Alkaloid degradation; nicotine degradation; 6-hydroxypseudooxynicotine from nicotine (R-isomer route) (1)

Swiss-Prot proteins (1 in 1 organisms):
- Paenarthrobacter nicotinovorans (Arthrobacter nicotinovorans): 6-hdno (P08159)

This is EC 1.5.3.6, (R)-6-hydroxynicotine oxidase.
Other names: 6-hydroxy-D-nicotine oxidase; D-6-hydroxynicotine oxidase
Class: Oxidoreductases (EC 1.-.-.-) > Acting on the CH-NH group of donors (EC 1.5.-.-) > With oxygen as acceptor (EC 1.5.3.-)
Comments:
- A flavoprotein (FAD).
- The enzyme, which participates in nicotine degradation, is specific for the (R) isomer of 6-hydroxynicotine, derived from the uncommon (R)-nicotine.
- The bacterium Arthrobacter nicotinovorans, in which this enzyme was originally discovered, has a different enzyme that catalyzes a similar reaction with the (S)-isomer (cf. EC 1.5.3.5).
